Activated B-cell-like (ABC) diffuse large B-cell lymphomas (DLBCLs) are derived from plasmablasts that are characterized by a block in differentiation
The molecular biology of diffuse large B-cell lymphoma. Mareike Frick, et al. Ther Adv Hematol. 2011 Dec;2(6):369-379. PMC3573419, F2

Activated B-cell-like (ABC) diffuse large B-cell lymphomas (DLBCLs) are derived from plasmablasts that are characterized by a block in differentiation. ABC DLBCLs show constitutive activation of the oncogenic nuclear factor kappa B (NF-κB) signaling pathway as well as deregulation of the anti-apoptotic BCL2 protein. The molecular mechanisms by which NF-κB is activated will determine responsiveness to specific inhibitors.

Automatic matches of the figure's words to Homo sapiens gene names (unchecked): BCL2, CD79A, CD79B, BCR, NFATC1, MTOR, CARD11, STAT3, MYD88, FOXP1, PRDM1, BCL6, SPIB, BTK, SYK
